Reaction: 1950 PMF [side 1] + 1000 Plastoquinol [side 2] + 1950 Plastocyanin(Cu2+) [side 2] + 12.5 O2 [side 1] = 1950 PMF [side 2] + 1000 Plastoquinone [side 2] + 1950 Plastocyanin(Cu+) [side 2] + 25 H2O [side 1]
Not balanced or not checked. Transport between compartments.

The same reaction in each source database:
- BiGG: 3.9 H+ [u] + Plastoquinone [u] + 1.95 Plastocyanin(Cu+) [u] + 0.025 H2O H2O [chloroplast] = Plastoquinol [u] + 1.95 Plastocyanin(Cu2+) [u] + 1.95 H+ [chloroplast] + 0.0125 O2 O2 [chloroplast]

Names: Cytochrome b6/f complex

Source identifiers: BiGG CBFC_u
MetaNetX MNXR155056
